Relations of Homo sapiens ELFN1 in Comparative Toxicogenomics Database, through Pathway Commons

ELFN1 is affected by Diallyl sulfide [PMID 36758788]; FR900359 [PMID 37730182]; N(alpha)-methyl-L-tryptophan [PMID 31054353]; N-methyl-4-phenylpyridinium [PMID 24806433]; Nor-9-carboxy-delta9-THC [PMID 30521419]; S-(1,2-dichlorovinyl)-L-cysteine [PMID 35811015]; aflatoxin B1 [PMID 27153756]; all-trans-retinoic acid [PMID 33167477]; benzo[a]pyrene [PMID 27901495, 30157460, 32234424]; benzo[e]pyrene [PMID 30157460]; dexamethasone [PMID 25047013]; diallyl disulfide [PMID 36758788]; doxorubicin [PMID 29803840]; ethyl methanesulfonate [PMID 23649840]; lipopolysaccharide [PMID 35811015]; methapyrilene [PMID 30157460]; methotrexate [PMID 24449571]; methylisothiazolinone [PMID 31629900]; niclosamide [PMID 36318118]; triclosan [PMID 30510588]; valproic acid [PMID 23179753, 25979313, 29154799].